Organism: Vibrio parahaemolyticus serotype O3:K6 (strain RIMD 2210633)

Sub-pathway: 1,4-dihydroxy-2-naphthoate from chorismate
Step 2 of 7: 2-succinyl-5-enolpyruvyl-6-hydroxy-3-cyclohexene-1-carboxylate synthase, gene menD (VP0929), UniProt Q87R69, EC 2.2.1.9
  isochorismate + 2-oxoglutarate + H(+) = 5-enolpyruvoyl-6-hydroxy-2-succinyl-cyclohex-3-ene-1-carboxylate + CO2 [RHEA:25593]
  Cofactors: Mg(2+), Mn(2+), thiamine diphosphate
  Function: Catalyzes the thiamine diphosphate-dependent decarboxylation of 2-oxoglutarate and the subsequent addition of the resulting succinic semialdehyde-thiamine pyrophosphate anion to isochorismate to yield 2-succinyl-5-enolpyruvyl-6-hydroxy-3-cyclohexene-1-carboxylate (SEPHCHC).
  Evidence for the pathway: by sequence model

Pathway: 1,4-dihydroxy-2-naphthoate biosynthesis (quinol/quinone metabolism) in Vibrio parahaemolyticus serotype O3:K6 (strain RIMD 2210633).
